HPN
Organism: Homo sapiens
Modification: cleavage
Protein name: Serine protease hepsin

Substrates and sites (the sources may list a subunit or partner of the modifying enzyme):
F7: Arg212 [SIGNOR; PMID 7814421]